Other reactions (part 11 of 36)

ModelSEED model template for human. Each reaction is followed by the functional roles that bring it into a model.

Palmitoyl-CoA + Mucus glycoprotein <=> CoA + O-Palmitoylglycoprotein (rxn02824; conditional)
Acetyl-CoA + N-Hydroxyarylamine <=> CoA + N-Acetoxyarylamine (rxn02825; conditional)
2-Oxoglutarate + 6-Acetamido-3-aminohexanoate <=> L-Glutamate + 6-Acetamido-3-oxohexanoate (rxn02829; conditional)
  requires: N6-acetyl-beta-lysine transaminase (EC 2.6.1.65)
H2O + NAD + 2-Acetamidofluorene <=> NADH + H+ + N-Hydroxy-2-acetamidofluorene (rxn02839; conditional)
H2O + NADP + 2-Acetamidofluorene <=> NADPH + H+ + N-Hydroxy-2-acetamidofluorene (rxn02840; conditional)
O2 + 2-Dehydro-D-glucose <=> H2O2 + 2-Dehydro-D-glucono-1,5-lactone (rxn02841; gapfilling)
Acetyl-CoA + 5-Hydroxypentanoate <=> Acetate + 5-Hydroxypentanoyl-CoA (rxn02848; conditional)
FAD + 3-Dehydrosphinganine <=> FADH2 + 3-Ketosphingosine (rxn02863; gapfilling)
Dihydrolipoamide + Isovaleryl-CoA <=> CoA + S-(3-Methylbutanoyl)-dihydrolipoamide (rxn02867; gapfilling)
H2O + 2-Oxohept-3-enedioate <=> 4-Hydroxy-2-ketopimelate (rxn02882; conditional)
NAD + Lithocholate <=> NADH + H+ + 3-Oxo-5beta-cholanate (rxn02890; conditional)
  requires: 3alpha-hydroxycholanate dehydrogenase (EC 1.1.1.52)
Homocysteine + Dimethylsulfonioacetate <=> L-Methionine + H+ + S-Methylthioglycolate (rxn02901; conditional)
Geranylgeranyl diphosphate + sn-Glyceryl phosphate <=> PPi + H+ + sn-3-O-(Geranylgeranyl)glycerol 1-phosphate (rxn02903; gapfilling)
DOC <=> 20-Hydroxy-3-oxopregn-4-en-21-al (rxn02907; conditional)
UDP-glucose + Glycoprotein D-mannose <=> H+ + UMP + Glycoprotein 6-(D-glucose-1-phospho)-D-mannose (rxn02918; conditional)
H2O + Glycoprotein 6-(D-glucose-1-phospho)-D-mannose <=> H+ + Glucose-1-phosphate + Glycoprotein D-mannose (rxn02919; conditional)
  requires: glucose-1-phospho-D-mannosylglycoprotein phosphodiesterase (EC 3.1.4.51)
N-Acetyl-D-chondrosamine + Trihexosylceramide <=> H2O + Globoside (rxn02922; conditional)
H+ + Oxalyl-CoA + L-2,3-Diaminopropionate <=> CoA + N3-Oxalyl-L-2,3-diaminopropanoate (rxn02940; conditional)
3-phosphoadenylylsulfate + L-Tyrosine methyl ester <=> Adenosine 3-5-bisphosphate + H+ + L-Tyrosine methyl ester 4-sulfate (rxn02941; conditional)
H+ + Lipoamide + 3MOP <=> CO2 + S-(2-Methylbutanoyl)-dihydrolipoamide (rxn02950; gapfilling)
2 NADH + 2 H+ + 4-Nitroquinoline 1-oxide <=> H2O + 2 NAD + 4-Hydroxyaminoquinoline N-oxide (rxn02951; conditional)
2 NADPH + 2 H+ + 4-Nitroquinoline 1-oxide <=> H2O + 2 NADP + 4-Hydroxyaminoquinoline N-oxide (rxn02952; conditional)
2-Oxoglutarate + D-4-Hydroxyphenylglycine <=> L-Glutamate + 4-Hydroxybenzoylformate (rxn02956; conditional)
ATP + Deoxy-5-methylcytidylate <=> ADP + 5-Methyldeoxycytidine diphosphate (rxn02957; conditional)
NADP + Phosphate + L-Glutamate1-semialdehyde <=> NADPH + H+ + L-Glutamyl 1-phosphate (rxn02990; gapfilling)
NADPH + O2 + H+ + (Z)-4-Hydroxyphenylacetaldehyde-oxime <=> 2 H2O + NADP + 4-Hydroxymandelonitrile (rxn02998; conditional)
L-Inositol + Indole-3-acetyl-beta-1-D-glucoside <=> D-Glucose + Indole-3-acetyl-myo-inositol (rxn03009; conditional)
UDP-galactose + Indole-3-acetyl-myo-inositol <=> UDP + H+ + 5-O-(Indol-3-ylacetyl-myo-inositol) D-galactoside (rxn03010; conditional)
UDP-L-arabinose + Indole-3-acetyl-myo-inositol <=> UDP + H+ + Indol-3-ylacetyl-myo-inositol L-arabinoside (rxn03011; conditional)
2-Oxoglutarate + S-(4-Bromophenyl)-L-cysteine <=> L-Glutamate + S-(4-Bromophenyl)-mercaptopyruvate (rxn03013; conditional)
H2O + L-Mimosine <=> L-Serine + 3-Hydroxy-4H-pyrid-4-one (rxn03022; conditional)
Malonyl-CoA + Flavonol 3-O-D-glucoside <=> CoA + Flavonol 3-O-(6-O-malonyl-beta-D-glucoside) (rxn03027; conditional)
2-Oxoglutarate + dTDP-4-amino-4,6-dideoxy-D-galactose <=> L-Glutamate + dTDP-4-oxo-6-deoxy-D-glucose (rxn03066; conditional)
UDP-N-acetylglucosamine + Estradiol-17alpha 3-D-glucuronoside <=> UDP + H+ + 17alpha-(N-Acetyl-D-glucosaminyl)-estradiol 3-D-glucuronoside (rxn03076; conditional)
  requires: steroid N-acetylglucosaminyltransferase (EC 2.4.1.39)
3-phosphoadenylylsulfate + UDP-N-acetyl-D-galactosamine 4-sulfate <=> Adenosine 3-5-bisphosphate + H+ + UDP-N-acetyl-D-galactosamine 4,6-bissulfate (rxn03088; conditional)
S-Adenosyl-L-methionine + 2-(3-Carboxy-3-aminopropyl)-L-histidine <=> S-Adenosyl-homocysteine + H+ + 2-[3-Carboxy-3-(methylammonio)propyl]-L-histidine (rxn03091; conditional)
4-Carboxy-2-oxo-3-hexenedioate <=> 4-Carboxy-2-hydroxyhexa-2,4-dienedioate (rxn03092; conditional)
NAD + 3beta-Hydroxy-4beta-methyl-5alpha-cholest-7-ene-4alpha-carboxylate <=> NADH + CO2 + 4alpha-Methyl-5alpha-cholest-7-en-3-one (rxn03093; conditional)
  requires: sterol-4alpha-carboxylate 3-dehydrogenase (decarboxylating) (EC 1.1.1.170)
UDP-galactose + N-Acetyl-beta-D-glucosaminyl-glycopeptide <=> UDP + H+ + beta-D-Galactosyl-1,4-N-acetyl-beta-D-glucosaminylglycopeptide (rxn03100; conditional)
H2O + 1-Alkenylglycerophosphocholine <=> H+ + Glycerophosphocholine + Alkenate (rxn03102; gapfilling)
H2O + NAD + 3alpha,7alpha-Dihydroxy-5beta-cholestan-26-al <=> NADH + 2 H+ + 3alpha,7alpha-Dihydroxy-5beta-cholestanate (rxn03106; conditional)
ATP + CoA + 3alpha,7alpha-Dihydroxy-5beta-cholestanate <=> PPi + AMP + 3alpha,7alpha-Dihydroxy-5beta-cholestanoyl-CoA (rxn03107; conditional)
O2 + Methane + MPTP <=> H+ + Methanol + 1-Methyl-4-phenyl-1,2,3,6-tetrahydropyridine N-oxide (rxn03117; gapfilling)
UDP-galactose + N-Acetyllactosamine <=> UDP + H+ + alpha-D-Galactosyl-1,3-beta-D-galactosyl-1,4-N-acetyl-D-glucosamine (rxn03123; conditional)
FAD + 3alpha,7alpha-Dihydroxy-5beta-cholestanoyl-CoA <=> FADH2 + 3alpha,7alpha-Dihydroxy-5beta-cholest-24-enoyl-CoA (rxn03129; conditional)
GDP-L-fucose + 1,3-beta-D-Galactosyl-N-acetyl-D-glucosaminyl-R <=> GDP + H+ + 1,3-beta-D-Galactosyl-(alpha-1,4-L-fucosyl)-N-acetyl-D-glucosaminyl- R (rxn03132; conditional)
NAD + (5Z)-(15S)-11alpha-Hydroxy-9,15-dioxoprostanoate <=> NADH + H+ + (5Z,13E)-11alpha-Hydroxy-9,15-dioxoprost-13-enoate (rxn03133; conditional)
  requires: 15-oxoprostaglandin 13-oxidase (EC 1.3.1.48)
NADP + (5Z)-(15S)-11alpha-Hydroxy-9,15-dioxoprostanoate <=> NADPH + H+ + (5Z,13E)-11alpha-Hydroxy-9,15-dioxoprost-13-enoate (rxn03134; conditional)
  requires: 15-oxoprostaglandin 13-oxidase (EC 1.3.1.48)
UDP-glucose + DIMBOA <=> UDP + H+ + DIMBOA glucoside (rxn03144; conditional)
ATP + CoA + 3alpha,7alpha,12alpha-Trihydroxy-5beta-cholestanate <=> PPi + AMP + 3alpha,7alpha,12alpha-Trihydroxy-5beta-cholestanoyl-CoA (rxn03145; conditional)
FAD + 3alpha,7alpha,12alpha-Trihydroxy-5beta-cholestanoyl-CoA <=> FADH2 + 3alpha,7alpha,12alpha-Trihydroxy-5beta-cholest-24-enoyl-CoA (rxn03148; conditional)
UDP-galactose + beta-D-Galactosyl-beta-1,4-N-acetyl-D-glucosaminylglycopeptide <=> UDP + H+ + alpha-D-Galactosyl-1,3-D-galactosylbeta-1,4-N-acetyglucosaminyl- glycopeptide (rxn03158; gapfilling)
UDP-galactose + Ceramidetrihexoside <=> UDP + H+ + Lc4Cer (rxn03162; conditional)
UDP-N-acetylglucosamine + 1,3-alpha-D-Mannosyl-1,2-alpha-D-mannosyl-1,2-alpha-D-mannosyl-D- mannose <=> UDP + H+ + 1,3-alpha-D-Mannosyl-(1,2-N-acetyl-alpha-D-glucosaminyl)-1,2-alpha- D-mannosyl-1,2-alpha-D-mannosyl-D-mannose (rxn03166; conditional)
CMP-N-acetylneuraminate + alpha-N-Acetylneuraminyl-2,3-beta-D-galactosyl-1,3-N-acetyl-D- galactosaminyl-R <=> CMP + H+ + alpha-N-Acetylneuraminyl-2,3-beta-D-galactose-1,3-(alpha-N- acetylneuraminyl-2,6)-N-acetyl-D-galactosaminyl-R (rxn03170; conditional)
UDP-N-acetylglucosamine + alpha-D-Mannosyl-1,6-(N-acetyl-beta-D-glucosaminyl-1,2-alpha-D- mannosyl-1,3)-beta-D-mannosyl-R <=> UDP + H+ + N-Acetyl-beta-D-glucosaminyl-1,2-alpha-D-mannosyl-1,6-(N-acetyl- beta-D-glucosaminyl-1,2-alpha-D-mannosyl-1,3)-beta-D-mannosyl-R (rxn03178; conditional)
CMP-N-acetylneuraminate + GD1a <=> CMP + H+ + GT1b (rxn03185; conditional)
UDP-N-acetylglucosamine + 3-(2-[N-Acetyl-beta-D-glucosaminyl]-alpha-D-mannosyl)-beta-D- mannosyl-R <=> UDP + H+ + 3-(2,4-Bis[N-acetyl-beta-D-glucosaminyl]-alpha-D-mannosyl)-beta-D- mannosyl-R (rxn03186; conditional)
UDP-N-acetylglucosamine + 6-(2-[N-Acetyl-beta-D-glucosaminyl]-alpha-D-mannosyl)-beta-D- mannosyl-R <=> UDP + H+ + 6-(2,6-Bis[N-acetyl-beta-D-glucosaminyl]-alpha-D-mannosyl)-beta-D- mannosyl-R (rxn03187; conditional)
3 H+ + 3 Malonyl-CoA + 3-Hydroxybenzoyl-CoA <=> 4 CoA + 3 CO2 + 2,3',4,6-Tetrahydroxybenzophenone (rxn03223; conditional)
S-Adenosyl-L-methionine + 6-O-Methylnorlaudanosoline <=> S-Adenosyl-homocysteine + H+ + Nororientaline (rxn03227; conditional)
L-Lysine 1,6-lactam <=> D-2-Amino-hexano-6-lactam (rxn03238; conditional)
H2O + ATP + Selenomethionine <=> Phosphate + PPi + Se-Adenosylselenomethionine (rxn03264; conditional)
H2O + 3-Ketolactose <=> beta-D-Glucose + 3-Keto-beta-D-galactose (rxn03273; conditional)
  requires: beta-galactosidase (EC 3.2.1.23)
H2O + Cholesterol-5beta,6beta-epoxide <=> 3beta,5alpha,6beta-Cholestanetriol (rxn03278; conditional)
H2O + Cholesterol-5alpha,6beta-epoxide <=> 3beta,5alpha,6beta-Cholestanetriol (rxn03279; gapfilling)
Propionyl-CoA + Chenodeoxyglycocholoyl-CoA <=> CoA + H+ + 3alpha,7alpha-Dihydroxy-5beta-24-oxocholestanoyl-CoA (rxn03288; gapfilling)
NADPH + O2 + H+ + 17alpha,21-Dihydroxypregnenolone <=> H2O + NADP + 11beta,17alpha,21-Trihydroxypregnenolone (rxn03318; gapfilling)
NADPH + H+ + Cortodoxone <=> NADP + 17alpha,21-Dihydroxypregnenolone (rxn03319; gapfilling)
NADPH + O2 + H+ + 20alpha-Hydroxycholesterol <=> H2O + NADP + 20alpha,22beta-Dihydroxycholesterol (rxn03321; gapfilling)
NADPH + O2 + H+ + 22beta-Hydroxycholesterol <=> H2O + NADP + 20alpha,22beta-Dihydroxycholesterol (rxn03322; gapfilling)
O2 + Quinoline-3,4-diol <=> H+ + CO + Formylanthranilate (rxn03364; conditional)
  requires: 3-hydroxy-4-oxoquinoline 2,4-dioxygenase (EC 1.13.11.47)
H2O + Selenocystathionine <=> NH3 + 2-Oxobutyrate + Selenocysteine (rxn03374; conditional)
H2O + Se-Adenosylselenohomocysteine <=> Adenosine + Selenohomocysteine (rxn03378; conditional)
L-Serine + Selenohomocysteine <=> H2O + Selenocystathionine (rxn03380; conditional)
  requires: cystathionine beta-synthase (EC 4.2.1.22)
Selenocysteine + O-Acetylhomoserine <=> Acetate + H+ + Selenocystathionine (rxn03382; conditional)
S-Adenosyl-L-methionine + 2-Hexaprenyl-6-hydroxyphenol <=> S-Adenosyl-homocysteine + H+ + 2-Hexaprenyl-6-methoxyphenol (rxn03389; conditional)
Isochorismate + Succinatesemialdehyde-thiamindiphosphateanion <=> Pyruvate + TPP + SHCHC (rxn03398; gapfilling)
UDP-N-acetylglucosamine + N-acetylmuramoyl-L-alanyl-D-glutamyl-L-lysyl-D-alanyl-D-alanine-diphosphoundecaprenol <=> UDP + H+ + Undecaprenyl-diphospho-N-acetylmuramoyl-(N-acetylglucosamine)-L-alanyl-D-glutamyl-L-lysyl-D-alanyl-D-alanine (rxn03405; gapfilling)
PQQH2 + 2-Propyn-1-al <=> Pyrroloquinoline-quinone + NA 1986 (rxn03431; conditional)
  requires: alcohol dehydrogenase (cytochrome c) (EC 1.1.2.8)
D-Glucose + Tyrosol <=> H2O + Salidroside (rxn03444; gapfilling)
H+ + Dimethylallyltryptophan <=> H2O + Elymoclavine (rxn03448; gapfilling)
CoA + CO2 + 3-Ketosphingosine <=> L-Serine + H+ + (2E)-Hexadecenoyl-CoA (rxn03457; gapfilling)
CMP-N-acetylneuraminate + GT1a <=> CMP + H+ + GQ1 (rxn03463; conditional)
CMP-N-acetylneuraminate + GT1b <=> CMP + H+ + GQ1 (rxn03464; conditional)
Neu5Ac + GT1b <=> H2O + GQ1 (rxn03465; conditional)
H2O + GT1b <=> Neu5Ac + GD1b (rxn03467; conditional)
O2 + 6-Chlorohydroxyquinol <=> 2 H+ + 2-Chloromaleylacetate (rxn03493; gapfilling)
2 H2O + 2 H+ + Methylenediurea <=> CO2 + 2 NH3 + N-(Hydroxymethyl)urea (rxn03505; conditional)
H2O + N-(Aminomethyl)urea <=> NH3 + N-(Hydroxymethyl)urea (rxn03508; conditional)
O2 + 2-Hydroxypropylphosphonate <=> H2O2 + Fosfomycin (rxn03518; gapfilling)
HCN + Thioglycol <=> H+ + Ethanol + Thiocyanate (rxn03524; gapfilling)
H2O + 2-Oxohex-trans-4-enoate <=> 4-Hydroxy-2-oxohexanoate (rxn03609; conditional)
Deoxynucleoside 5'-phosphate + Nucleoside <=> Deoxynucleoside + Nucleoside 3'-phosphate (rxn03616; conditional)
NAD + 5,6-Dihydroxy-3-methyl-2-oxo-1,2,5,6-tetrahydroquinoline <=> NADH + H+ + 5,6-Dihydroxy-3-methyl-2-oxo-1,2-dihydroquinoline (rxn03623; conditional)
O2 + L-Tryptophan <=> H2O2 + alpha,beta-Didehydrotryptophan (rxn03627; conditional)
  requires: tryptophan alpha,beta-oxidase (EC 1.3.3.10)
Cytochrome c2+ + Fe+3 <=> H+ + Cytochrome c3+ + Fe+2 (rxn03628; conditional)
NADH + O2 + H+ + Myristoyl-CoA <=> 2 H2O + NAD + (11E)-Tetradecenoyl-CoA (rxn03631; conditional)
NADH + O2 + H+ + Myristoyl-CoA <=> 2 H2O + NAD + (11Z)-Tetradecenoyl-CoA (rxn03632; conditional)
Phosphate + Lacto-N-biose <=> N-Acetyl-D-glucosamine + D-Galactose 1-phosphate (rxn03634; conditional)
Glycerol-3-phosphate + ADPglucose <=> ADP + H+ + 2-(beta-D-Glucosyl)-sn-glycerol 3-phosphate (rxn03635; conditional)
Propionyl-CoA + 4,8,12-Trimethyltridecanoyl-CoA <=> CoA + 3-Oxopristanoyl-CoA (rxn03636; conditional)
3 H+ + 3 Malonyl-CoA + Isovaleryl-CoA <=> 4 CoA + 3 CO2 + 3-Methyl-1-(2,4,6-trihydroxyphenyl)butan-1-one (rxn03637; conditional)
4-Methylaminobutanal <=> H2O + 1-Methylpyrrolinium (rxn03640; gapfilling)
NADH + O2 + H+ + 1-Phenylethanol <=> 2 H2O + NAD + Acetophenone (rxn03726; gapfilling)
dTDP-4-oxo-6-deoxy-D-glucose <=> H2O + dTDP-3,4-dioxo-2,6-dideoxy-D-glucose (rxn03807; conditional)
dTDP-4-oxo-2,6-dideoxy-alpha-D-glucose <=> dTDP-4-oxo-2,6-dideoxy-L-glucose (rxn03816; conditional)
S-Adenosyl-L-methionine + dTDP-4-oxo-2,6-dideoxy-L-glucose <=> S-Adenosyl-homocysteine + H+ + dTDP-4-oxo-3-methyl-2,6-dideoxy-beta-L-glucose (rxn03817; gapfilling)
2 H2O + ATP + NAD + CoA + FAD + Melilotate <=> NADH + PPi + AMP + Acetyl-CoA + 2 H+ + SALC + FADH2 (rxn03826; gapfilling)
NH3 + Chorismate <=> H2O + ADC (rxn03840; gapfilling)
H2O + H+ + Biuret <=> CO2 + NH3 + Urea (rxn03848; conditional)
NADP + 3-Hydroxybutanoyl-CoA <=> NADPH + H+ + Acetoacetyl-CoA (rxn03861; conditional)
  requires: 3-hydroxybutyryl-CoA dehydrogenase (EC 1.1.1.157)
CMP-N-acetylneuraminate + beta-D-Galactosyl-1,4-N-acetyl-D-glucosaminyl-glycoprotein <=> CMP + H+ + alpha-N-Acetylneuraminyl-2,6-beta-D-galactosyl-1,4-N-acetyl-D- glucosaminyl-glycoprotein (rxn03862; conditional)
H2O + Crotonyl-CoA <=> 3-Hydroxybutanoyl-CoA (rxn03874; conditional)
UDP-N-acetyl-D-galactosamine + Trihexosylceramide <=> UDP + H+ + Globoside (rxn03905; conditional)
H2O + DKDI => H+ + DKH (rxn03931; conditional)
  requires: Epi-inositol hydrolase (EC 3.7.1.-)
H2O + 3'-Keto-3'-deoxy-ATP <=> PPi + H+ + 3'-Keto-3'-deoxy-AMP (rxn03939; gapfilling)
NAD + Isoamyl alcohol <=> NADH + H+ + 3-Methylbutanal (rxn03955; conditional)
  requires: 3-methylbutanal reductase (EC 1.1.1.265)
NADP + Isoamyl alcohol <=> NADPH + H+ + 3-Methylbutanal (rxn03956; conditional)
  requires: 3-methylbutanal reductase (EC 1.1.1.265)
O2 + Adenosine <=> H2O2 + 5'-Dehydroadenosine (rxn03966; conditional)
  requires: nucleoside oxidase (H2O2-forming) (EC 1.1.3.39)
O2 + D-Mannitol <=> H2O2 + D-Mannose (rxn03968; conditional)
  requires: D-mannitol oxidase (EC 1.1.3.40)
NADP + Reduced riboflavin <=> NADPH + H+ + Riboflavin (rxn03976; conditional)
NADP + Acetoacetate + CoM <=> NADPH + CO2 + 2-Oxopropyl-CoM (rxn03979; conditional)
O2 + 2-Oxoglutarate + Phytanoyl-CoA <=> CO2 + Succinate + 2-Hydroxyphytanoyl-CoA (rxn03988; conditional)
NADH + O2 + H+ + 4beta-Hydroxymethyl-4alpha-methyl-5alpha-cholest-7-en-3beta-ol <=> 2 H2O + NAD + 3beta-Hydroxy-4beta-methyl-5alpha-cholest-7-ene-4alpha-carbaldehyde (rxn03998; conditional)
2 H2O + ATP + CO2 + Acetone <=> 2 Phosphate + AMP + 3 H+ + Acetoacetate (rxn04000; conditional)
NADPH + O2 + H+ + 4beta-Hydroxymethyl-4alpha-methyl-5alpha-cholest-7-en-3beta-ol <=> 2 H2O + NADP + 3beta-Hydroxy-4beta-methyl-5alpha-cholest-7-ene-4alpha-carbaldehyde (rxn04002; conditional)
NADPH + O2 + 3beta-Hydroxy-4beta-methyl-5alpha-cholest-7-ene-4alpha-carbaldehyde <=> H2O + NADP + 3beta-Hydroxy-4beta-methyl-5alpha-cholest-7-ene-4alpha-carboxylate (rxn04003; conditional)
2 GSH + H+ + Methylarsonate <=> H2O + Oxidized glutathione + Methylarsonite (rxn04005; conditional)
S-Adenosyl-L-methionine + Arsenite <=> S-Adenosyl-homocysteine + H+ + Methylarsonate (rxn04009; conditional)
S-Adenosyl-L-methionine + 3'-Demethylstaurosporine <=> S-Adenosyl-homocysteine + H+ + Staurosporine (rxn04010; conditional)
UDP-glucose + Quinol <=> UDP + H+ + Ursin (rxn04022; conditional)
H2O + 2 H+ + Thiocyanate <=> NH3 + Carbonyl sulfide (rxn04031; conditional)
H2O + Maleimide <=> H+ + Maleamate (rxn04032; conditional)
H2O + 2-(beta-D-Glucosyl)-sn-glycerol 3-phosphate <=> Phosphate + 2-(beta-D-Glucosyl)-sn-glycerol (rxn04038; conditional)
ADP + D-Glucose <=> AMP + H+ + D-glucose-6-phosphate (rxn04042; conditional)
ADP + D-fructose-6-phosphate <=> AMP + H+ + D-fructose-1,6-bisphosphate (rxn04043; conditional)
ATP + Deoxynucleoside <=> ADP + H+ + Deoxynucleoside 5'-phosphate (rxn04044; conditional)
O2 + Inosine <=> H2O + H+ + 9-Riburonosylhypoxanthine (rxn04054; conditional)
  requires: nucleoside oxidase (EC 1.1.3.28)
NADP + 2-Dehydro-D-gluconate <=> NADPH + H+ + 2,5-diketo-D-gluconate (rxn04056; conditional)
  requires: 2,5-didehydrogluconate reductase (EC 1.1.1.274)
Oxidized dithiothreitol + 2-Hydroxy-vitamin K <=> Dithiothreitol + Vitamin K1 oxide (rxn04063; conditional)
  requires: vitamin-K-epoxide reductase (warfarin-insensitive) (EC 1.1.4.2)
H2O + O2 + D-Alanine <=> NH3 + Pyruvate + H2O2 (rxn04092; conditional)
H2O + O2 + Sarcosine <=> H2O2 + Glyoxalate + Methanamine (rxn04093; conditional)
UDP-glucose + Undecaprenyl diphospho N-acetyl-glucosamine <=> UDP + H+ + beta-D-Glucosyl-1,4-N-acetyl-D-glucosaminyldiphosphoundecaprenol (rxn04130; conditional)
UDP-glucose + Indoxyl <=> UDP + H+ + Indican (rxn04131; conditional)
NADP + L-Serine <=> NADPH + H+ + 2-Aminomalonate semialdehyde (rxn04137; conditional)
  requires: serine 3-dehydrogenase (EC 1.1.1.276)
H2O + O2 + Methanamine <=> NH3 + H2O2 + Formaldehyde (rxn04140; conditional)
NADPH + H+ + 2 Farnesyldiphosphate <=> NADP + 2 PPi + Supraene (rxn04147; conditional)
dTDP-4-oxo-6-deoxy-D-glucose <=> dTDP-3-oxo-6-deoxy-D-glucose (rxn04286; gapfilling)
NADPH + H+ + dTDP-4-oxo-2,6-dideoxy-D-glucose <=> NADP + dTDP-L-olivose (rxn04293; gapfilling)
Eicosapentaenoic acid <=> (5Z,7E,9E,14Z,17Z)-Eicosapentaenoate (rxn04363; conditional)
Acetyl-CoA + 2 H+ + 2 Malonyl-CoA <=> 3 CoA + 2 CO2 + Triacetate lactone (rxn04368; gapfilling)
Chorismate <=> Pyruvate + SALC (rxn04455; gapfilling)
S-Adenosyl-L-methionine + dTDP-rhamnose <=> S-Adenosyl-homocysteine + H+ + dTDP-5-dimethyl-L-lyxose (rxn04577; gapfilling)
H+ + 2-Aminomalonate semialdehyde <=> CO2 + Aminoacetaldehyde (rxn04645; gapfilling)
2-Oxoglutarate + H+ + Isochorismate <=> CO2 + Pyruvate + SHCHC (rxn04675; gapfilling)
TPP + D-Xylulose5-phosphate <=> Glyceraldehyde3-phosphate + 2-(1,2-Dihydroxyethyl)-TPP (rxn04676; conditional)
Formaldehyde + 2-(1,2-Dihydroxyethyl)-TPP <=> TPP + Glycerone (rxn04677; conditional)
TPP + Sedoheptulose7-phosphate <=> ribose-5-phosphate + 2-(1,2-Dihydroxyethyl)-TPP (rxn04678; conditional)
gamma-Carotene <=> alpha-Carotene (rxn04774; gapfilling)
GDP-4-dehydro-D-rhamnose <=> GDP-4-keto-6-L-deoxygalactose (rxn04865; conditional)
  requires: GDP-L-fucose synthase (EC 1.1.1.271)
NADPH + H+ + GDP-4-keto-6-L-deoxygalactose <=> NADP + GDP-L-fucose (rxn04866; conditional)
  requires: GDP-L-fucose synthase (EC 1.1.1.271)
NAD + D-Mannitol <=> NADH + H+ + D-Mannose (rxn04933; conditional)
  requires: mannitol dehydrogenase (EC 1.1.1.255)
NAD + 2'-Deoxymugineic acid <=> NADH + H+ + 3''-Deamino-3''-oxonicotianamine (rxn04939; conditional)
  requires: 3''-deamino-3''-oxonicotianamine reductase (EC 1.1.1.285)
NADP + 2'-Deoxymugineic acid <=> NADPH + H+ + 3''-Deamino-3''-oxonicotianamine (rxn04940; conditional)
  requires: 3''-deamino-3''-oxonicotianamine reductase (EC 1.1.1.285)
NADP + 3beta-Hydroxy-4beta-methyl-5alpha-cholest-7-ene-4alpha-carboxylate <=> NADPH + CO2 + 4alpha-Methyl-5alpha-cholest-7-en-3-one (rxn04947; conditional)
  requires: sterol-4alpha-carboxylate 3-dehydrogenase (decarboxylating) (EC 1.1.1.170)
H2O + 2 NADP + dTDP-galactose <=> 2 NADPH + 3 H+ + dTDP-D-galacturonate (rxn04948; conditional)
  requires: dTDP-galactose 6-dehydrogenase (EC 1.1.1.186)
H2O + NAD + Fluoroacetaldehyde <=> NADH + 2 H+ + HFA (rxn04951; conditional)
H2O + NAD + L-Aspartate <=> NADH + NH3 + Oxaloacetate + H+ (rxn04952; conditional)
H2O + NADP + L-Aspartate <=> NADPH + NH3 + Oxaloacetate + H+ (rxn04953; conditional)
NH3 + Hydroxylamine <=> H2O + H+ + Hydrazine (rxn04959; conditional)
O2 + 2-Oxoglutarate + 2'-Deoxymugineic acid <=> CO2 + Succinate + Mugineic acid (rxn04966; conditional)
O2 + 2-Oxoglutarate + Mugineic acid <=> CO2 + Succinate + 3-Epihydroxymugineic acid (rxn04967; conditional)
O2 + 2-Oxoglutarate + 2'-Deoxymugineic acid <=> CO2 + Succinate + 3-Epihydroxy-2'-deoxymugineic acid (rxn04968; conditional)
NADH + O2 + H+ + Benzoate <=> NAD + 1,2-Dihydroxycyclohexa-3,5-diene-1-carboxylate (rxn04969; conditional)
NADPH + O2 + H+ + Lithocholate <=> H2O + NADP + Murideoxycholic acid (rxn04982; conditional)
NADPH + O2 + H+ + 5beta-Cholestane-3alpha,7alpha-diol <=> H2O + NADP + 3alpha,7alpha,12alpha-Trihydroxycoprostane (rxn04983; conditional)
NADPH + O2 + H+ + Lithocholate <=> H2O + NADP + Hyodeoxycholate (rxn04985; conditional)
  requires: taurochenodeoxycholate 6alpha-hydroxylase (EC 1.14.13.97)
O2 + L-Tryptophan + Tetrahydrobiopterin <=> 5-Hydroxy-L-tryptophan + 4a-Hydroxytetrahydrobiopterin (rxn04991; conditional)
NADPH + O2 + H+ + Myristoyl-CoA <=> 2 H2O + NADP + (11E)-Tetradecenoyl-CoA (rxn04994; conditional)
NADPH + O2 + H+ + Myristoyl-CoA <=> 2 H2O + NADP + (11Z)-Tetradecenoyl-CoA (rxn04995; conditional)
H2O + FAD + Deoxycholate <=> Cholate + FADH2 (rxn04997; conditional)
S-Adenosyl-L-methionine + Sarcosine <=> S-Adenosyl-homocysteine + H+ + Dimethylglycine (rxn05010; conditional)
S-Adenosyl-L-methionine + Dimethylglycine <=> S-Adenosyl-homocysteine + H+ + BET (rxn05011; conditional)
L-Threonine + Fluoroacetaldehyde <=> Acetaldehyde + 4-Fluoro-L-threonine (rxn05014; conditional)
Acetyl-CoA + 10-Desacetyltaxuyunnanin C <=> CoA + Taxuyunnanin C (rxn05018; conditional)
GDP-mannose + Undecaprenylphosphate <=> GDP + D-Mannosyl-1-phosphoundecaprenol (rxn05021; conditional)
Phosphate + TRHL <=> D-Glucose + Glucose-1-phosphate (rxn05026; conditional)
  requires: alpha,alpha-trehalose phosphorylase (configuration-retaining) (EC 2.4.1.231)
2-Oxoglutarate + Nicotianamine <=> L-Glutamate + 3''-Deamino-3''-oxonicotianamine (rxn05037; conditional)
ATP + L-Inositol <=> ADP + H+ + Inositol 3-phosphate (rxn05038; conditional)
3-phosphoadenylylsulfate + Glycolithocholate <=> Adenosine 3-5-bisphosphate + H+ + Sulfoglycolithocholate (rxn05042; conditional)
3-phosphoadenylylsulfate + Glycochenodeoxycholate <=> Adenosine 3-5-bisphosphate + H+ + Glycochenodeoxycholate 7-sulfate (rxn05043; conditional)
Oxalate + Formyl-CoA <=> Formate + Oxalyl-CoA (rxn05044; conditional)
  requires: formyl-CoA transferase (EC 2.8.3.16)
H2O + Deoxycholoyl-CoA <=> CoA + H+ + Deoxycholate (rxn05048; conditional)
H2O + N-Benzylformamide <=> Formate + Benzylamine (rxn05055; conditional)
H2O + 2'-Hydroxybiphenyl-2-sulfinate <=> Sulfite + 2-Biphenylol (rxn05060; conditional)
alpha-Maltose <=> Maltose (rxn05067; conditional)
UDP-glucose + Flavonol 3-O-D-glucoside <=> UDP + H+ + Flavonol 3-O-beta-D-glucosyl-(1->2)-beta-D-glucoside (rxn05080; conditional)
UDP-glucose + Flavonol 3-O-beta-D-glucosyl-(1->2)-beta-D-glucoside <=> UDP + H+ + Flavonol 3-O-beta-D-glucosyl-(1->2)-beta-D-glucosyl-(1->2)-beta-D-glucoside (rxn05081; conditional)
NADH + H+ + (S)-usnate <=> NAD + 2-Acetyl-6-(3-acetyl-2,4,6-trihydroxy-5-methylphenyl)-3-hydroxy-6- methyl-2,4-cyclohexadien-1-one (rxn05084; conditional)
  requires: (S)-usnate reductase (EC 1.1.1.199)
NADP + Sorbitol <=> NADPH + H+ + L-Sorbose (rxn05085; conditional)
  requires: sorbose reductase (EC 1.1.1.289)
NAD + Tetrahydropteridine <=> NADH + H+ + Dihydropteridine (rxn05087; conditional)
  requires: 6,7-dihydropteridine reductase (EC 1.5.1.34)
NADP + Tetrahydropteridine <=> NADPH + H+ + Dihydropteridine (rxn05088; conditional)
  requires: 6,7-dihydropteridine reductase (EC 1.5.1.34)
O2 + 2-Oxoglutarate + Dihydroflavonol <=> H2O + CO2 + Succinate + Flavonol (rxn05096; conditional)
4-Aminobutanal <=> H2O + H+ + 1-Pyrroline (rxn05118; conditional)
FAD + L-Aspartate <=> FADH2 + Iminoaspartate (rxn05227; gapfilling)
H2O + 45 UDP-glucose + UDP-N-acetylglucosamine + 45 CDPglycerol + UDP-N-acetyl-D-mannosamine <=> 46 UDP + 45 CMP + 92 H+ + UMP + gtca3-45_BS (rxn05261; gapfilling)
NADPH + S-Adenosyl-L-methionine + 2dmmq7 <=> NADP + S-Adenosyl-homocysteine + 2 H+ + mql7 (rxn05266; gapfilling)
NAD + 1-4-Dihydroxy-2-naphthoate + all-trans-Heptaprenyl diphosphate <=> NADH + CO2 + PPi + H+ + 2dmmq7 (rxn05267; gapfilling)
14 NADPH + Acetyl-CoA + 20 H+ + 7 Malonyl-CoA <=> 6 H2O + 14 NADP + 8 CoA + 7 CO2 + Palmitate (rxn05291; gapfilling)
0.884 dATP + 0.6692 dGTP + 0.6684 dCTP + 0.8807 TTP <=> 3.1023 PPi + DNA (rxn05294; gapfilling)
0.7706 ATP + 0.9496 GTP + 0.5853 CTP + 0.6331 UTP <=> 2.9386 PPi + mRNA (rxn05295; gapfilling)
0.4928 L-Glutamate + 0.7723 Glycine + 0.5051 L-Alanine + 0.6114 L-Lysine + 0.2801 L-Aspartate + 0.3653 L-Arginine + 0.4928 L-Glutamine + 0.4091 L-Serine + 0.2145 L-Methionine + 0.1028 L-Tryptophan + 0.3329 L-Phenylalanine + 0.2097 L-Tyrosine + 0.1073 L-Cysteine + 0.6555 L-Leucine + 0.1546 L-Histidine + 0.3041 L-Proline + 0.2801 L-Asparagine + 0.5807 L-Valine + 0.3526 L-Threonine + 0.5107 L-Isoleucine <=> Protein (rxn05296; gapfilling)
Acetyl-CoA + carboxybiotin <=> Malonyl-CoA + BIOT (rxn05321; gapfilling)
Glycerol-3-phosphate + Menaquinone 7 <=> Glycerone-phosphate + mql7 (rxn05739; gapfilling)
ATP + 2-Inosose <=> ADP + 2 H+ + Glycerone-phosphate + 3-Oxopropanoate (rxn05743; gapfilling)
12 NADPH + Acetyl-CoA + 17 H+ + 6 Malonyl-CoA <=> 5 H2O + 12 NADP + 7 CoA + 6 CO2 + Myristic acid (rxn05744; gapfilling)
NADH + H+ + Menaquinone 7 <=> NAD + mql7 (rxn05747; gapfilling)
FADH2 + Menaquinone 7 <=> FAD + mql7 (rxn05749; gapfilling)
2 L-Glutamate + Oxidizedferredoxin <=> 2-Oxoglutarate + L-Glutamine + 2 H+ + Reducedferredoxin (rxn05760; gapfilling)
2 5-Hydroxy-2-polyprenylphenol <=> O2 + 2 2-Polyprenylphenol (rxn05768; gapfilling)
H2O + NAD + alpha-Amino acid <=> NADH + NH3 + H+ + 2-Oxo acid (rxn05778; conditional)
  requires: tryptophan dehydrogenase (EC 1.4.1.19) OR glutamate dehydrogenase [NAD(P)+] (EC 1.4.1.3) OR glutamate dehydrogenase (NADP+) (EC 1.4.1.4) OR serine 2-dehydrogenase (EC 1.4.1.7) OR valine dehydrogenase (NADP+) (EC 1.4.1.8) OR leucine dehydrogenase (EC 1.4.1.9)
H2O + NADP + alpha-Amino acid <=> NADPH + NH3 + H+ + 2-Oxo acid (rxn05779; conditional)
  requires: tryptophan dehydrogenase (EC 1.4.1.19) OR glutamate dehydrogenase [NAD(P)+] (EC 1.4.1.3) OR glutamate dehydrogenase (NADP+) (EC 1.4.1.4) OR serine 2-dehydrogenase (EC 1.4.1.7) OR valine dehydrogenase (NADP+) (EC 1.4.1.8) OR leucine dehydrogenase (EC 1.4.1.9)
Acetyl-CoA + Peptide <=> CoA + H+ + Nalpha-Acetylpeptide (rxn05792; conditional)
H2O + Acyl-CoA <=> CoA + Carboxylic acid (rxn05824; conditional)
  requires: acyl-CoA hydrolase (EC 3.1.2.20)
Acetate + H+ + Acyl-CoA <=> Acetyl-CoA + Alkanate (rxn05833; conditional)
Glycine + Acyl-CoA <=> CoA + H+ + N-Acylglycine (rxn05835; conditional)
H2O + NAD + RCHO <=> NADH + Carboxylic acid + H+ (rxn05853; conditional)
L-Glutamine + Acyl-CoA <=> CoA + H+ + N-Acyl-L-glutamine (rxn05860; conditional)
Acetyl-CoA + Alcohol <=> CoA + Acetic ester (rxn05875; conditional)
H2O + Acetic ester <=> Acetate + Alcohol + H+ (rxn05876; conditional)
3-phosphoadenylylsulfate + Alcohol <=> Adenosine 3-5-bisphosphate + H+ + Alkyl sulfate (rxn05877; conditional)
H2O + O2 + RCHO <=> H2O2 + Carboxylic acid (rxn05881; conditional)
  requires: aldehyde oxidase (EC 1.2.3.1)
H+ + 2-Oxo acid <=> CO2 + RCHO (rxn05882; conditional)
  requires: pyruvate decarboxylase (EC 4.1.1.1)
NAD + H2 <=> NADH + H+ (rxn05887; conditional)
  requires: hydrogen dehydrogenase (EC 1.12.1.2)
NH3 + Pyruvate + H+ + Cl- <=> H2O + 3-Chloro-L-alanine (rxn05923; gapfilling)
Glycerol + 3 Acyl-CoA <=> 3 CoA + Triglyceride (rxn05926; gapfilling)
CoA + 2-Oxobutyrate + Oxidizedferredoxin <=> CO2 + H+ + Propionyl-CoA + Reducedferredoxin (rxn05940; gapfilling)
2 H+ + 5-10-Methylenetetrahydrofolate + Reducedferredoxin <=> 5-Methyltetrahydrofolate + Oxidizedferredoxin (rxn05942; gapfilling)
3-phosphoadenylylsulfate + Thiol <=> Adenosine 3-5-bisphosphate + H+ + S-Alkyl thiosulfate (rxn05944; conditional)
3-phosphoadenylylsulfate + Phenol <=> Adenosine 3-5-bisphosphate + H+ + Arylsulfate (rxn05946; conditional)
H2O + NAD + L-Amino acid <=> NADH + NH3 + H+ + 2-Oxo acid (rxn05948; conditional)
H2O + O2 + L-Amino acid <=> NH3 + H2O2 + 2-Oxo acid (rxn05949; conditional)
NADPH + O2 + H+ + L-Amino acid <=> H2O + NADP + N-Hydroxy-amino acid (rxn05950; conditional)
L-Alanine + 2-Oxo acid <=> Pyruvate + L-Amino acid (rxn05951; conditional)
L-Amino acid <=> D-Amino acid (rxn05955; conditional)
2 H2O + Lecithin <=> 2 Carboxylic acid + Glycerophosphocholine (rxn05962; conditional)
H2O + Lecithin <=> Carboxylic acid + 2-Lysolecithin (rxn05965; conditional)
H2O + Lecithin <=> Carboxylic acid + 3-Lysolecithin (rxn05966; conditional)
L-Glutamate + 2-Oxo acid <=> 2-Oxoglutarate + alpha-Amino acid (rxn05977; gapfilling)
H2O + O2 + D-Amino acid <=> NH3 + H2O2 + 2-Oxo acid (rxn05978; conditional)
Ornithine + 2-Oxo acid <=> L-Glutamate5-semialdehyde + L-Amino acid (rxn05981; conditional)
L-Asparagine + 2-Oxo acid <=> 2-Oxosuccinamate + Amino acid (rxn05983; gapfilling)
NAD + Acyl-[acyl-carrier protein] <=> NADH + H+ + trans-2,3-Dehydroacyl-[acyl-carrier protein] (rxn05994; conditional)
  requires: enoyl-[acyl-carrier-protein] reductase (NADH) (EC 1.3.1.9)
NADP + Acyl-[acyl-carrier protein] <=> NADPH + H+ + trans-2,3-Dehydroacyl-[acyl-carrier protein] (rxn05995; conditional)
4MOP + Lipoamide <=> CO2 + S-(3-Methylbutanoyl)-dihydrolipoamide-E (rxn06031; conditional)
H2O + Steryl ester <=> Carboxylic acid + Sterol (rxn06099; conditional)
2 Cytochrome c3+ + QH2 <=> 2 Cytochrome c2+ + Q (rxn06106; conditional)
  requires: ubiquinol---cytochrome-c reductase (EC 1.10.2.2)
3 S-Adenosyl-homocysteine + 3 H+ + QH2 <=> O2 + 3 S-Adenosyl-L-methionine + 5-Hydroxy-2-polyprenylphenol (rxn06107; gapfilling)
NAD + QH2 <=> NADH + H+ + Q (rxn06108; conditional)
Acetyl-CoA + D-Amino acid <=> CoA + H+ + N-Acetyl-D-amino acid (rxn06124; conditional)
2 NADH + 3 H+ + Malonyl-CoA + strcoa <=> H2O + 2 NAD + CoA + CO2 + Icosanoyl-CoA (rxn06135; conditional)
2 NADPH + 3 H+ + Malonyl-CoA + strcoa <=> H2O + 2 NADP + CoA + CO2 + Icosanoyl-CoA (rxn06136; conditional)
ATP + Protein tyrosine <=> ADP + H+ + Protein tyrosine phosphate (rxn06181; conditional)
  requires: mitogen-activated protein kinase kinase (EC 2.7.12.2)
H2O + Protein tyrosine phosphate <=> Phosphate + Protein tyrosine (rxn06182; conditional)
3-phosphoadenylylsulfate + Protein tyrosine <=> Adenosine 3-5-bisphosphate + H+ + Protein tyrosine-O-sulfate (rxn06183; conditional)
Acetyl-CoA + beta-D-Galactoside <=> CoA + 6-Acetyl-beta-D-galactoside (rxn06190; conditional)
H2O + L-Arginyl-protein <=> NH3 + Protein L-citrulline (rxn06193; conditional)
S-Adenosyl-L-methionine + Protein glutamate <=> S-Adenosyl-homocysteine + Protein glutamate methyl ester (rxn06195; conditional)
H2O + Protein glutamate methyl ester <=> H+ + Methanol + Protein glutamate (rxn06196; conditional)
ATP + Protein histidine <=> ADP + H+ + Protein N-pros-phosphohistidine (rxn06197; conditional)
ATP + Protein histidine <=> ADP + H+ + Protein N-tele-phosphohistidine (rxn06198; conditional)
S-Adenosyl-L-methionine + Protein histidine <=> S-Adenosyl-homocysteine + H+ + Protein Ntau-methyl-L-histidine (rxn06199; conditional)
Phosphoenolpyruvate + Protein histidine <=> Pyruvate + Protein N-pros-phosphohistidine (rxn06200; conditional)
ATP + N-Acyl-D-mannosamine <=> ADP + H+ + N-Acyl-D-mannosamine 6-phosphate (rxn06206; conditional)
NAD + N-Acyl-D-mannosamine <=> NADH + H+ + N-Acyl-D-mannosaminolactone (rxn06207; conditional)
  requires: N-acylmannosamine 1-dehydrogenase (EC 1.1.1.233)
UDP-N-acetylglucosamine + 1-Phosphatidyl-myo-inositol <=> UDP + H+ + N-Acetyl-D-glucosaminylphosphatidylinositol (rxn06209; conditional)
  requires: phosphatidylinositol N-acetylglucosaminyltransferase (EC 2.4.1.198)
N-Acyl-D-mannosamine 6-phosphate <=> N-Acyl-D-glucosamine 6-phosphate (rxn06240; conditional)
UDP-N-acetylglucosamine + beta-D-Galactosyl-1,4-N-acetyl-D-glucosaminyl-R <=> UDP + H+ + N-Acetyl-beta-D-glucosaminyl-1,3-beta-D-galactosyl-1,4-N-acetyl-D- glucosaminyl-R (rxn06242; conditional)
UDP-N-acetylglucosamine + beta-D-Galactosyl-1,4-N-acetyl-D-glucosaminyl-R <=> UDP + H+ + N-Acetyl-beta-D-glucosaminyl-1,6-beta-D-galactosyl-1,4-N-acetyl-D- glucosaminyl-R (rxn06243; conditional)
  requires: N-acetyllactosaminide beta-1,6-N-acetylglucosaminyl-transferase (EC 2.4.1.150)
UDP-galactose + beta-D-Galactosyl-1,4-N-acetyl-D-glucosaminyl-R <=> UDP + H+ + alpha-D-Galactosyl-1,3-beta-D-galactosyl-1,4-N-acetyl-D- glucosaminyl-R (rxn06244; conditional)
3-phosphoadenylylsulfate + Amine <=> Adenosine 3-5-bisphosphate + H+ + Sulfamate (rxn06249; conditional)
Cyanohydrin <=> HCN + Ketone (rxn06250; conditional)
  requires: hydroxymandelonitrile lyase (EC 4.1.2.11) OR aliphatic (R)-hydroxynitrile lyase (EC 4.1.2.46) OR (S)-hydroxynitrile lyase (EC 4.1.2.47)